benzotriazole
Homo sapiens, Comparative Toxicogenomics Database, MeSH C012771

Benzotriazole results in decreased activity of protein:
- AR (PMID 24642098)

Effects on cell and tissue processes:
- benzotriazole affects mitochondrial DNA metabolic process, in Fetal Blood (PMID 32653801)
